Pathway figure: miR-3132 upregulates surface TRAIL to induce apoptotic cell death in cancer cells
Paper: miR-3132 upregulates surface TRAIL to induce apoptotic cell death in cancer cells. Amriti R Lulla, et al. Am J Cancer Res. 2022;12(1):315-326. PMC8822281, F6
Candidate Homo sapiens genes, from OCR of the figure and alias matching: MIR3132, MYD88, TBK1, IRF9, IRF3

Caption: Model of miR-3132’s proposed mechanism of action. miR-3132 induced TRAIL-dependent apoptosis could be attributed to its putative binding to TLR6. This binding results in upregulation of the type I interferon response in cancer cells, which in turn activate the JAK-STAT pathway. Subsequently, Stat1/Stat2 are responsible for the transcriptional upregulation of TRAIL and TRAIL-dependent apoptosis in cancer cells.
